Reaction: D-alpha-phenylglycine (MNXM1371218) + 3-Methyl-7-amino-8-oxo-5-thia-1-azabicyclo[4.2.0]oct-2-ene-2-carboxylic acid (MNXM166203) = cephalexin (MNXM46059) + H2O (WATER)
Mass and charge balanced.

The same reaction in each source database:
- SABIO-RK: H2O + Cephalexin = 3-Methyl-7-amino-8-oxo-5-thia-1-azabicyclo[4.2.0]oct-2-ene-2-carboxylic acid + 2-Amino-2-phenylacetate

Names: penicillin amidase
EC numbers: 3.5.1.11 (penicillin amidase)
Source identifiers: SABIO-RK 10054
MetaNetX MNXR129398
